Text mining of the figure suggests these Homo sapiens genes: TREM1, ACY1, LDLR, ACAT1, IL6, TNF

Caption: 1) Enhanced LDL-cholesterol uptake: Under hypoxic/ischemic conditions, macrophages/microglia show increased expression of LDL-receptor (LDLR) and increased internalization of LDL-cholesterol (LDL-C). 2) Activation of ACAT1/SOAT1: Hypoxic/ischemic conditions promote increased cholesterol uptake along with increased ACAT1/SOAT1 activity which increases CE formation. 3) ROS mediated oxidation of CE: Ischemia induces ROS formation, which leads to CE oxidation (Ox-CE) via activation of radical and nonradical modification pathways69. 4) Induction of Inflammation signaling: Ox-CE can activate TREM1 through TLR459,68. TREM1 induces inflammation by activating the DAP12/Syk (spleen tyrosine kinase) signaling cascade. TREM1 inhibition decreases levels of inflammatory cytokines65. 5) Release of proinflammatory cytokines: The nuclear factor-κB (NFκβ) signaling pathway is induced by TREM1, which leads to the production of proinflammatory cytokines such as IL6, IL1β, TNFα, MCSF41,70 6) Retinal neovascularization: Activated macrophages/microglia play a key role in regulating angiogenesis and are critically involved in the pathogenesis of RNV. Created in BioRender. Zaidi, S. (2025) BioRender.com/c38e697
Paper: Myeloid ACAT1/SOAT1: a novel regulator of dyslipidemia and retinal neovascularization. Syed A. H. Zaidi, et al. NPJ Metab Health Dis. 2025;3(NA). PMC12091695, F1
Pathway figure: Simplified schematic representation of steps linking dyslipidemia with macrophage/microglia induced RNV
